A drug

Properties:
  Formula: C2122H3272N562O685S11
  Exact mass: 47939.5404
  Mol weight: 47968.77
  Type: Peptide Monoclonal antibody
  Sequence: (Heavy chain) QVQLQESGPG LVKPSQTLSL TCTVTGYSIT SGYYWNWIRQ PPGKGLEWIG YITFDGANNY NPSLKNRVSI SRDTSKNQFS LKLSSVTAED TATYYCTRSS YDYDVLDYWG QGTTVTVSSA STKGPSVFPL APSSKSTSGG TAALGCLVKD YFPEPVTVSW NSGALTSGVH TFPAVLQSSG LYSLSSVVTV PSSSLGTQTY ICNVNHKPSN TKVDKKVEPK SCDKTHT (Light chain) DIQMTQSPSS LSASVGDRVT ITCRASQDIS NFLNWYQQKP GQPVKLLIYY TSRLHSGVPS RFSGSGSGTD FTLTISSLQP EDFATYYCQQ GHTLPYTFGQ GTKLEIKRTV AAPSVFIFPP SDEQLKSGTA SVVCLLNNFY PREAKVQWKV DNALQSGNSQ ESVTEQDSKD STYSLSSTLT LSKADYEKHK VYACEVTHQG LSSPVTKSFN RGEC (Disulfide bridge: H22-H96, H146-H202, H222-L214, L23-L88, L134-L194)

Efficacy:
  Restoring or replacing dystrophin

Targets:
  TFRC (CD71)

Pathways of the targets:
  TGF-beta signaling pathway (hsa04350)

Name of this drug: Zeleciment (USAN/INN)
KEGG drug D13112

Classification:
  Target-based classification of drugs > Peptidases and inhibitors > Metallo peptidases > Family M28 > TFRC (CD71)

Comment:
  Treatment of Duchenne muscular dystrophy

Cross-references:
  CAS: 2725863-34-1
  PubChem: 508750782
